MARCHF5 (membrane-associated ring finger (C3HC4) 5)
Signalling relations curated in SPIKE. Organism: Homo sapiens.

Downstream: MARCHF5 activates (+) RIGI by ubiquitination [Gao 2009, PMID 19484123]
Interacts with: UBE2T (Y2H) [PMID 19549727]; DENR (IP) [PMID 16874301]; UBC (IP) [PMID 16874301]; UBE2I (Y2H) [PMID 19549727]; ZMYND10 (Y2H) [PMID 19549727]; FIS1 (IP) [PMID 16874301]; MFN2 (IP) [PMID 16936636]; AKTIP (Y2H) [PMID 19549727]